DAL82 (SGD:S000005258)
GO-CAM causal activity model. Organism: Saccharomyces cerevisiae S288C.

Annotated activities:
- DAL82 acts in allantoin catabolic process [PMID 1898922]
- DAL82 acts in positive regulation of transcription by RNA polymerase II (happens during cellular response to nitrogen compound) [PMID 10906145]
- DAL82 has sequence-specific DNA binding [PMID 8367295]
Other statements:
- DAL82 (located in nucleus) [PMID 10702289]